Metabolic pathway of sibutramine after Zebrafish incubation (A) and in human urine (B)
New Synthetic Cannabinoids Metabolism and Strategies to Best Identify Optimal Marker Metabolites. Xingxing Diao, et al. Front Chem. 2019;7:109. PMC6409358, F6

Metabolic pathway of sibutramine after Zebrafish incubation (A) and in human urine (B). Bold arrows denote major metabolic pathways and narrow arrows for minor pathways.
